Neuropeptide AF
KEGG compound C16111

## Properties
Sequence: Ala Gly Glu Gly Leu Asn Ser Gln Phe Trp Ser Leu Ala Ala Pro Gln Arg Phe-NH2
Type: Peptide
Organism: Homo sapiens

## Classification
Bioactive peptides > Neuropeptides > Other neuropeptides

## Cross-references
PubChem: 47205421
ChEBI: 80325
NIKKAJI: J1.857.203F
